Reaction: L-alanine + H(+) + N-Terminal amino acid = Peptide-with-N-terminal-Alanine + H2O
Mass and charge balanced.
Compounds:
- L-alanine (MNXM1105732; chebi:57972), C3H7NO2, charge 0, SMILES C[C@H]([NH3+])C(=O)[O-]
- H(+) (MNXM1; mnx:PROTON), H, charge 1, SMILES [H+]
- N-Terminal amino acid (MNXM729030; keggC:C01076), C2H3NO*2, charge 0, SMILES [*]C(=O)[C@H]([*])N
- Peptide-with-N-terminal-Alanine (MNXM744374; seedM:cpd37165), C5H9N2O2*2, charge 1, SMILES [*]C(=O)[C@H]([*])NC(=O)[C@H](C)[NH3+]
- H2O (WATER; mnx:WATER), H2O, charge 0, SMILES [H]O[H]

The same reaction in each source database:
- ModelSEED: H2O + Peptide-with-N-terminal-Alanine = L-Alanine + N-Terminal amino acid

Names: cytosol alanyl aminopeptidase; membrane alanyl aminopeptidase
EC numbers: 3.4.11.14 (cytosol alanyl aminopeptidase); 3.4.11.2 (membrane alanyl aminopeptidase)
Source identifiers: ModelSEED rxn40607
MetaNetX MNXR183567
